SNX9
Organism: Homo sapiens

Complexes listed under this subunit:
SNX9 x2 [PDB; PDB:2rai, PDB:3dyu]